Pathway: N(7)-methylguanine-tRNA biosynthesis
Organism: Corynebacterium urealyticum (strain ATCC 43042 / DSM 7109)

Class: tRNA modification

Member: tRNA (guanine-N(7)-)-methyltransferase, gene trmB (cu0170), UniProt B1VEE1, EC 2.1.1.33
  guanosine(46) in tRNA + S-adenosyl-L-methionine = N(7)-methylguanosine(46) in tRNA + S-adenosyl-L-homocysteine [RHEA:42708]
  Evidence for the pathway: by sequence model
